Organism: Clostridium botulinum (strain Loch Maree / Type A3)

Sub-pathway: riboflavin from 2-hydroxy-3-oxobutyl phosphate and 5-amino-6-(D-ribitylamino)uracil
Step 1 of 2: 6,7-dimethyl-8-ribityllumazine synthase, gene ribH (CLK_2260), UniProt B1KZ46, EC 2.5.1.78
  (2S)-2-hydroxy-3-oxobutyl phosphate + 5-amino-6-(D-ribitylamino)uracil = 6,7-dimethyl-8-(1-D-ribityl)lumazine + phosphate + 2 H2O + H(+) [RHEA:26152]
  Function: Catalyzes the formation of 6,7-dimethyl-8-ribityllumazine by condensation of 5-amino-6-(D-ribitylamino)uracil with 3,4-dihydroxy-2-butanone 4-phosphate. This is the penultimate step in the biosynthesis of riboflavin.
  Evidence for the pathway: by sequence model

Pathway: riboflavin biosynthesis (cofactor biosynthesis) in Clostridium botulinum (strain Loch Maree / Type A3).
